Zhuang2011 - Ecoli FBA with membrane economics (BioModels MODEL1105030000): Inorganic Ion Transport and Metabolism
Organism: Escherichia coli
105 reactions and 74 genes.

1. silver transport out via proton antiport (AGt3)
   silver [cytoplasm] + H [extracellular] => silver [extracellular] + H [cytoplasm]
   Genes: cusC and cusF and cusB and cusA

2. aerobactin reductase (ARBTNR1)
   2 Aerobactin + Flavin-adenine-dinucleotide-reduced => 2 aerobactin-minus-Fe3 + Flavin-adenine-dinucleotide-oxidized + 2 Fe2 + 2 H  (cytoplasm)

3. aerobactin secretion to periplasm (ARBTNtpp)
   aerobactin-minus-Fe3 [cytoplasm] + H [periplasm] => aerobactin-minus-Fe3 [periplasm] + H [cytoplasm]

4. iron Fe2 transport out via proton antiport periplasm (FE2t3pp)
   Fe2 [cytoplasm] + H [periplasm] => Fe2 [periplasm] + H [cytoplasm]
   Genes: fieF

5. iron II transport via ABC system periplasm (FE2abcpp)
   ATP [cytoplasm] + Fe2 [periplasm] + H2O [cytoplasm] => ADP [cytoplasm] + Fe2 [cytoplasm] + H [cytoplasm] + Phosphate [cytoplasm]
   Genes: feoB

6. iron II transport in via proton symport periplasm (FE2t2pp)
   Fe2 [periplasm] + H [periplasm] => Fe2 [cytoplasm] + H [cytoplasm]
   Genes: mntH

7. iron 2 transport in via permease no H (FE2tpp)
   Fe2 [periplasm] => Fe2 [cytoplasm]
   Genes: zupT

8. ferroxidase (FEROpp), EC 1.16.3.1
   4 Fe2 + 4 H + O2 => 4 Fe3 + 2 H2O  (periplasm)
   Genes: cueO

9. iron III transport via ABC system periplasm to cytoplasm (FE3abcpp), EC 3.6.3.30
   ATP [cytoplasm] + Fe3 [periplasm] + H2O [cytoplasm] => ADP [cytoplasm] + Fe3 [cytoplasm] + H [cytoplasm] + Phosphate [cytoplasm]

10. aerobactin reductase (ARBTNR2)
   2 Aerobactin + Reduced-FMN => 2 aerobactin-minus-Fe3 + 2 Fe2 + FMN + 2 H  (cytoplasm)

11. aerobactin reductase (ARBTNR3)
   2 Aerobactin + Reduced-riboflavin => 2 aerobactin-minus-Fe3 + 2 Fe2 + 2 H + Riboflavin  (cytoplasm)

12. aerobactin Fe loading reaction spontaneous (ARBTNexs)
   aerobactin-minus-Fe3 + Fe3 => Aerobactin  (extracellular)
   Genes: none (spontaneous)

13. arsenate reductase (ASR), EC 1.20.4.1
   arsenate + 2 Reduced-glutathione => arsenite + Oxidized-glutathione + H2O  (cytoplasm)
   Genes: arsC and grxB

14. calcium Ca2 transport out via proton antiport periplasm (CA2t3pp)
   Calcium [cytoplasm] + H [periplasm] => Calcium [periplasm] + H [cytoplasm]
   Genes: chaA

15. calcium sodium antiporter 11 (CAt6pp)
   Calcium [cytoplasm] + Sodium [periplasm] <=> Calcium [periplasm] + Sodium [cytoplasm]
   Genes: yrbG

16. chloride transport out via proton antiport 21  periplasm (CLt3_2pp)
   2 Chloride [periplasm] + H [cytoplasm] => 2 Chloride [cytoplasm] + H [periplasm]
   Genes: clcA or clcB

17. Cobalt Co2 ABC transporter periplasm (COBALT2abcpp)
   ATP [cytoplasm] + Co2 [cytoplasm] + H2O [cytoplasm] => ADP [cytoplasm] + Co2 [periplasm] + H [cytoplasm] + Phosphate [cytoplasm]
   Genes: zntA

18. cobalt Co2 transport out via proton antiport periplasm (COBALT2t3pp)
   Co2 [cytoplasm] + H [periplasm] => Co2 [periplasm] + H [cytoplasm]
   Genes: fieF or zitB

19. cobalt transport in via permease no H (COBALT2tpp)
   Co2 [periplasm] => Co2 [cytoplasm]
   Genes: zupT or corA

20. coprogen Fe III  reductase (CPGNR1)
   2 coprogen + Flavin-adenine-dinucleotide-reduced => 2 coprogen-unloaded-no-Fe-III- + Flavin-adenine-dinucleotide-oxidized + 2 Fe2 + 2 H  (cytoplasm)

21. coprogen unloaded secretion (CPGNUtpp)
   coprogen-unloaded-no-Fe-III- [cytoplasm] + H [periplasm] => coprogen-unloaded-no-Fe-III- [periplasm] + H [cytoplasm]

22. coprogen unloaded secretion extracellular (CPGNUtex)
   coprogen-unloaded-no-Fe-III- [periplasm] + H [periplasm] => coprogen-unloaded-no-Fe-III- [extracellular] + H [cytoplasm]

23. coprogen Fe loading reaction spontaneaous (CPGNexs)
   coprogen-unloaded-no-Fe-III- + Fe3 => coprogen  (extracellular)
   Genes: none (spontaneous)

24. coprogen Fe III  reductase (CPGNR2)
   2 coprogen + Reduced-FMN => 2 coprogen-unloaded-no-Fe-III- + 2 Fe2 + FMN + 2 H  (cytoplasm)

25. coprogen Fe III  reductase (CPGNR3)
   2 coprogen + Reduced-riboflavin => 2 coprogen-unloaded-no-Fe-III- + 2 Fe2 + 2 H + Riboflavin  (cytoplasm)

26. Copper Cu 1 ABC transporter periplasm (CU1abcpp), EC 3.6.3.54
   ATP [cytoplasm] + Cu [cytoplasm] + H2O [cytoplasm] => ADP [cytoplasm] + Cu [periplasm] + H [cytoplasm] + Phosphate [cytoplasm]
   Genes: copA

27. Cuprous Oxidase Cu1 (CU1Opp), EC 1.16.3
   4 Cu + 4 H + O2 => 4 Cu2 + 2 H2O  (periplasm)
   Genes: cueO

28. copper transport in via permease no H (CU2tpp)
   Cu2 [periplasm] => Cu2 [cytoplasm]
   Genes: zupT

29. Copper Cu2 ABC transporter periplasm (CU2abcpp), EC 3.6.3, 3.6.3.4
   ATP [cytoplasm] + Cu2 [cytoplasm] + H2O [cytoplasm] => ADP [cytoplasm] + Cu2 [periplasm] + H [cytoplasm] + Phosphate [cytoplasm]
   Genes: zntA

30. Cyanide sulfurtransferase periplasmic (CYANSTpp), EC 2.8.1.1
   Hydrogen-cyanide + Thiosulfate => H + Sulfite + Thiocyanate  (periplasm)
   Genes: pspE

31. FMNH2 dependent monooxygenase (FDMO), EC 1.14.14.5
   Reduced-FMN + Isethionic-acid + O2 => FMN + Glycolaldehyde + H2O + H + Sulfite  (cytoplasm)
   Genes: ssuD

32. FMNH2 dependent monooxygenase methanesulfonate (FDMO2), EC 1.14.14.34, 1.14.14.5, 1.14.14.
   Reduced-FMN + methanesulfonate + O2 => Formaldehyde + FMN + H2O + H + Sulfite  (cytoplasm)
   Genes: ssuD

33. FMNH2 dependent monooxygenase ethanesulfonate (FDMO3)
   ethanesulfonate + Reduced-FMN + O2 => Acetaldehyde + FMN + H2O + H + Sulfite  (cytoplasm)
   Genes: ssuD

34. FMNH2 dependent monooxygenase butanesulfonate (FDMO4), EC 1.14.14.5
   butanesulfonate + Reduced-FMN + O2 => Butanal + FMN + H2O + H + Sulfite  (cytoplasm)
   Genes: ssuD

35. FMNH2 dependent monooxygenase sulfoacetate (FDMO6)
   Reduced-FMN + O2 + sulfoacetate => FMN + Glyoxylate + H2O + H + Sulfite  (cytoplasm)
   Genes: ssuD

36. iron transport from ferric dicitrate via ABC system periplasm (FE3DCITabcpp)
   ATP [cytoplasm] + Fe-III-dicitrate [periplasm] + H2O [cytoplasm] => ADP [cytoplasm] + 2 Citrate [cytoplasm] + Fe3 [cytoplasm] + H [cytoplasm] + Phosphate [cytoplasm]
   Genes: fecB and fecC and fecD and fecE

37. ferric 2 3 dihydroxybenzoylserine transport via ABC system periplasm (FE3DHBZSabcpp)
   ATP [cytoplasm] + ferric-2-3-dihydroxybenzoylserine [periplasm] + H2O [cytoplasm] => ADP [cytoplasm] + ferric-2-3-dihydroxybenzoylserine [cytoplasm] + H [cytoplasm] + Phosphate [cytoplasm]
   Genes: fepB and fepC and fepD and fepG

38. release of Fe III from ferric 2 3 dihydroxybenzoylserine (FE3DHBZR)
   ferric-2-3-dihydroxybenzoylserine => 2-3-dihydroxybenzoylserine + Fe3  (cytoplasm)

39. ferric dicitrate transport via ABC system periplasm (FE3HOXabcpp)
   ATP [cytoplasm] + Fe-III-hydroxamate [periplasm] + H2O [cytoplasm] => ADP [cytoplasm] + Fe-III-hydroxamate [cytoplasm] + H [cytoplasm] + Phosphate [cytoplasm]
   Genes: fhuB and fhuC and fhuD

40. Fe III hydroxamate reductase (FE3HOXR1)
   Flavin-adenine-dinucleotide-reduced + 2 Fe-III-hydroxamate => Flavin-adenine-dinucleotide-oxidized + 2 Fe2 + 2 Fe-III-hydoxamate-unloaded + 2 H  (cytoplasm)

41. Fe III hydroxamate unloaded secretion (FE3HOXUtex)
   Fe-III-hydoxamate-unloaded [cytoplasm] + H [periplasm] => Fe-III-hydoxamate-unloaded [periplasm] + H [cytoplasm]

42. Fe III hydroxamate unloaded secretion extracellular (FE3HOXUtpp)
   Fe-III-hydoxamate-unloaded [periplasm] + H [periplasm] => Fe-III-hydoxamate-unloaded [extracellular] + H [cytoplasm]

43. Fe III hydroxamate Fe loading reaction spontaneaous (FE3HOXexs)
   Fe3 + Fe-III-hydoxamate-unloaded => Fe-III-hydroxamate  (extracellular)
   Genes: none (spontaneous)

44. Fe III hydroxamate reductase (FE3HOXR2)
   2 Fe-III-hydroxamate + Reduced-FMN => 2 Fe2 + 2 Fe-III-hydoxamate-unloaded + FMN + 2 H  (cytoplasm)

45. Fe III hydroxamate reductase (FE3HOXR3)
   2 Fe-III-hydroxamate + Reduced-riboflavin => 2 Fe2 + 2 Fe-III-hydoxamate-unloaded + 2 H + Riboflavin  (cytoplasm)

46. ferrichrome transport via ABC system periplasm (FECRMabcpp), EC 3.6.3.34
   ATP [cytoplasm] + Ferrichrome [periplasm] + H2O [cytoplasm] => ADP [cytoplasm] + Ferrichrome [cytoplasm] + H [cytoplasm] + Phosphate [cytoplasm]
   Genes: fhuB and fhuC and fhuD

47. Ferrichrome reductase (FECRMR1)
   Flavin-adenine-dinucleotide-reduced + 2 Ferrichrome => Flavin-adenine-dinucleotide-oxidized + 2 Fe2 + 2 Ferrichrome-minus-Fe-III + 2 H  (cytoplasm)

48. ferrichrome minus Fe secretion to periplasm (FECRMUtpp)
   Ferrichrome-minus-Fe-III [cytoplasm] + H [periplasm] => Ferrichrome-minus-Fe-III [periplasm] + H [cytoplasm]

49. ferrichrome minus Fe secretion to extracellular (FECRMUtex)
   Ferrichrome-minus-Fe-III [periplasm] + H [periplasm] => Ferrichrome-minus-Fe-III [extracellular] + H [cytoplasm]

50. ferrichrome Fe III loading reaction spontaneous (FECRMexs)
   Fe3 + Ferrichrome-minus-Fe-III => Ferrichrome  (extracellular)
   Genes: none (spontaneous)

51. Ferrichrome reductase (FECRMR2)
   2 Ferrichrome + Reduced-FMN => 2 Fe2 + 2 Ferrichrome-minus-Fe-III + FMN + 2 H  (cytoplasm)

52. Ferrichrome reductase (FECRMR3)
   2 Ferrichrome + Reduced-riboflavin => 2 Fe2 + 2 Ferrichrome-minus-Fe-III + 2 H + Riboflavin  (cytoplasm)

53. Fe enterobactin transport via ABC system periplasm (FEENTERabcpp), EC 3.6.3.34
   ATP [cytoplasm] + Fe-enterobactin [periplasm] + H2O [cytoplasm] => ADP [cytoplasm] + Fe-enterobactin [cytoplasm] + H [cytoplasm] + Phosphate [cytoplasm]
   Genes: fepB and fepC and fepD and fepG

54. Enterochelin Esterase Fe containing (ENTERES2)
   Fe-enterobactin + 3 H2O => 3 2-3-dihydroxybenzoylserine + Fe3 + 3 H  (cytoplasm)
   Genes: fes

55. Fe enterobactin reduction Fe III unloading (FEENTERR1)
   Flavin-adenine-dinucleotide-reduced + 2 Fe-enterobactin => 2 Enterochelin + Flavin-adenine-dinucleotide-oxidized + 2 Fe2 + 2 H  (cytoplasm)

56. Enterochelin Esterase (ENTERES), EC 3.1.1
   Enterochelin + 3 H2O => 3 2-3-dihydroxybenzoylserine + 3 H  (cytoplasm)
   Genes: fes

57. Fe enterobactin reduction Fe III unloading (FEENTERR2)
   2 Fe-enterobactin + Reduced-FMN => 2 Enterochelin + 2 Fe2 + FMN + 2 H  (cytoplasm)

58. Fe enterobactin reduction Fe III unloading (FEENTERR3)
   2 Fe-enterobactin + Reduced-riboflavin => 2 Enterochelin + 2 Fe2 + 2 H + Riboflavin  (cytoplasm)

59. enterochelin transport secretion periplasm (FEENTERtex)
   Enterochelin [periplasm] + H [periplasm] => Enterochelin [extracellular] + H [cytoplasm]

60. enterobactin Fe III binding spontaneous (FEENTERexs)
   Enterochelin + Fe3 => Fe-enterobactin  (extracellular)
   Genes: none (spontaneous)

61. ferroxamine transport via ABC system periplasm (FEOXAMabcpp)
   ATP [cytoplasm] + ferroxamine [periplasm] + H2O [cytoplasm] => ADP [cytoplasm] + ferroxamine [cytoplasm] + H [cytoplasm] + Phosphate [cytoplasm]
   Genes: fhuB and fhuC and fhuD

62. ferroxamine reductase (FEOXAMR1)
   Flavin-adenine-dinucleotide-reduced + 2 ferroxamine => Flavin-adenine-dinucleotide-oxidized + 2 Fe2 + 2 ferroxamine-minus-Fe-3 + 2 H  (cytoplasm)

63. ferroxamine minus Fe3 secretion to periplasm (FEOXAMUtpp)
   ferroxamine-minus-Fe-3 [cytoplasm] + H [periplasm] => ferroxamine-minus-Fe-3 [periplasm] + H [cytoplasm]

64. ferroxamine minus Fe3 secretion to extracellular (FEOXAMUtex)
   ferroxamine-minus-Fe-3 [periplasm] + H [periplasm] => ferroxamine-minus-Fe-3 [extracellular] + H [cytoplasm]

65. ferroxamine Fe3 loading reaction spontaneous (FEOXAMexs)
   Fe3 + ferroxamine-minus-Fe-3 => ferroxamine  (extracellular)
   Genes: none (spontaneous)

66. ferroxamine reductase (FEOXAMR2)
   2 ferroxamine + Reduced-FMN => 2 Fe2 + 2 ferroxamine-minus-Fe-3 + FMN + 2 H  (cytoplasm)

67. ferroxamine reductase (FEOXAMR3)
   2 ferroxamine + Reduced-riboflavin => 2 Fe2 + 2 ferroxamine-minus-Fe-3 + 2 H + Riboflavin  (cytoplasm)

68. Hydrogen sulfide oxidation (H2SO)
   Hydrogen-sulfide + 2 O2 => 2 H + Sulfate  (cytoplasm)

69. Mercury Hg2 ABC transporter periplasm (HG2abcpp)
   ATP [cytoplasm] + H2O [cytoplasm] + Hg2 [cytoplasm] => ADP [cytoplasm] + H [cytoplasm] + Hg2 [periplasm] + Phosphate [cytoplasm]
   Genes: zntA

70. mercury Hg2 transport out via proton antiport periplasm (HG2t3pp)
   H [periplasm] + Hg2 [cytoplasm] => H [cytoplasm] + Hg2 [periplasm]
   Genes: fieF

71. magnesium Mg2 transport inout via proton antiport periplasm (MG2t3_2pp)
   2 H [cytoplasm] + magnesium [periplasm] <=> 2 H [periplasm] + magnesium [cytoplasm]

72. magnesium 2 transport in via diffusion (MG2tpp)
   magnesium [periplasm] => magnesium [cytoplasm]
   Genes: corA

73. Magnesium Mg2 ABC transporter ubtake periplasm (MG2uabcpp), EC 3.6.3.2
   ATP [cytoplasm] + H2O [cytoplasm] + magnesium [periplasm] => ADP [cytoplasm] + H [cytoplasm] + magnesium [cytoplasm] + Phosphate [cytoplasm]
   Genes: mgtA

74. molybdate transport via ABC system periplasm (MOBDabcpp), EC 3.6.3.29
   ATP [cytoplasm] + H2O [cytoplasm] + Molybdate-MoO4 [periplasm] => ADP [cytoplasm] + H [cytoplasm] + Molybdate-MoO4 [cytoplasm] + Phosphate [cytoplasm]
   Genes: (cysA and cysP and cysU and cysW) or (modA and modB and modC) or (cysA and cysU and cysW and sbp)

75. nitrious oxide transport diffusion (N2Otpp)
   Nitrous-oxide [periplasm] <=> Nitrous-oxide [cytoplasm]
   Genes: none (spontaneous)

76. sodium proton antiporter HNA is 15  periplasm (NAt3_1p5pp)
   3 H [periplasm] + 2 Sodium [cytoplasm] => 3 H [cytoplasm] + 2 Sodium [periplasm]
   Genes: nhaB

77. sodium proton antiporter HNA is 2  periplasm (NAt3_2pp)
   2 H [periplasm] + Sodium [cytoplasm] => 2 H [cytoplasm] + Sodium [periplasm]
   Genes: nhaA

78. sodium transport out via proton antiport cytoplasm to periplasm (NAt3pp)
   H [periplasm] + Sodium [cytoplasm] => H [cytoplasm] + Sodium [periplasm]
   Genes: mdfA or chaA

79. ammonia reversible transport periplasm (NH4tpp)
   Ammonium [periplasm] <=> Ammonium [cytoplasm]
   Genes: amtB (can also be spontaneous)

80. NO transport diffusion (NOtpp)
   Nitric-oxide [periplasm] <=> Nitric-oxide [cytoplasm]
   Genes: none (spontaneous)

81. o2 transport via diffusion periplasm (O2tpp)
   O2 [periplasm] <=> O2 [cytoplasm]
   Genes: none (spontaneous)

82. phosphate reversible transport via symport periplasm (PIt2rpp)
   H [periplasm] + Phosphate [periplasm] <=> H [cytoplasm] + Phosphate [cytoplasm]
   Genes: pitB or pitA

83. phosphate transport via ABC system uptake periplasm (PIuabcpp), EC 3.6.3.27
   ATP [cytoplasm] + H2O [cytoplasm] + Phosphate [periplasm] => ADP [cytoplasm] + H [cytoplasm] + 2 Phosphate [cytoplasm]
   Genes: pstA and pstB and pstC and pstS

84. SO2 transport via diffusion periplasm (SO2tpp)
   sulfur-dioxide [periplasm] <=> sulfur-dioxide [cytoplasm]
   Genes: none (spontaneous)

85. sulfate transport via ABC system periplasm (SULabcpp), EC 3.6.3.25
   ATP [cytoplasm] + H2O [cytoplasm] + Sulfate [periplasm] => ADP [cytoplasm] + H [cytoplasm] + Phosphate [cytoplasm] + Sulfate [cytoplasm]
   Genes: (cysA and cysU and cysW and sbp) or (modA and modB and modC) or (cysA and cysP and cysU and cysW)

86. thiosulfate transport via ABC system periplasm (TSULabcpp), EC 3.6.3.25
   ATP [cytoplasm] + H2O [cytoplasm] + Thiosulfate [periplasm] => ADP [cytoplasm] + H [cytoplasm] + Phosphate [cytoplasm] + Thiosulfate [cytoplasm]
   Genes: (cysA and cysP and cysU and cysW) or (cysA and cysU and cysW and sbp)

87. tungstate transport via ABC system periplasm (TUNGSabcpp), EC 3.6.3.55
   ATP [cytoplasm] + H2O [cytoplasm] + tungstate [periplasm] => ADP [cytoplasm] + H [cytoplasm] + Phosphate [cytoplasm] + tungstate [cytoplasm]
   Genes: modA and modB and modC

88. Cadmium Cd2 ABC transporter periplasm (CD2abcpp), EC 3.6.3.3, 3.6.3.46
   ATP [cytoplasm] + Cadmium [cytoplasm] + H2O [cytoplasm] => ADP [cytoplasm] + Cadmium [periplasm] + H [cytoplasm] + Phosphate [cytoplasm]
   Genes: zntA

89. cadmium 2 transport in via permease no H (CD2tpp)
   Cadmium [periplasm] => Cadmium [cytoplasm]
   Genes: zupT

90. cadmium Cd2 transport out via proton antiport periplasm (CD2t3pp)
   Cadmium [cytoplasm] + H [periplasm] => Cadmium [periplasm] + H [cytoplasm]
   Genes: zitB or fieF

91. Potassium ABC transporter periplasm (Kabcpp), EC 3.6.3.10, 3.6.3.12
   ATP [cytoplasm] + H2O [cytoplasm] + potassium [periplasm] => ADP [cytoplasm] + H [cytoplasm] + potassium [cytoplasm] + Phosphate [cytoplasm]
   Genes: kdpA and kdpB and kdpC

92. potassium transport out via proton antiport periplasm (Kt3pp)
   H [periplasm] + potassium [cytoplasm] => H [cytoplasm] + potassium [periplasm]
   Genes: kefB or kefC or chaA or mdfA

93. potassium transport in via proton symport periplasm (Kt2pp)
   H [periplasm] + potassium [periplasm] => H [cytoplasm] + potassium [cytoplasm]
   Genes: kch or (sapD and trkA and trkG) or kup or (sapD and trkA and trkH)

94. manganese Mn2 transport out via proton antiport periplasm (MN2t3pp)
   H [periplasm] + Mn2 [cytoplasm] => H [cytoplasm] + Mn2 [periplasm]
   Genes: fieF or zitB

95. manganese transport in via permease no H (MN2tpp)
   Mn2 [periplasm] => Mn2 [cytoplasm]
   Genes: zupT

96. Nickle Ni2 ABC transporter periplasm (NI2abcpp), EC 3.6.3.24
   ATP [cytoplasm] + H2O [cytoplasm] + nickel [cytoplasm] => ADP [cytoplasm] + H [cytoplasm] + nickel [periplasm] + Phosphate [cytoplasm]
   Genes: zntA

97. nickel 2 transport in via permease no H (NI2tpp)
   nickel [periplasm] => nickel [cytoplasm]
   Genes: corA

98. nickle Ni2 transport out via proton antiport periplasm (NI2t3pp)
   H [periplasm] + nickel [cytoplasm] => H [cytoplasm] + nickel [periplasm]
   Genes: fieF or zitB

99. nickel transport via ABC system uptake periplasm (NI2uabcpp), EC 3.6.3.24
   ATP [cytoplasm] + H2O [cytoplasm] + nickel [periplasm] => ADP [cytoplasm] + H [cytoplasm] + nickel [cytoplasm] + Phosphate [cytoplasm]
   Genes: mgtA or (nikA and nikB and nikC and nikD and nikE)

100. nitrite transport in via proton symport reversible periplasm (NO2t2rpp)
   H [periplasm] + Nitrite [periplasm] <=> H [cytoplasm] + Nitrite [cytoplasm]
   Genes: narK or nirC

101. nitrate transport in via nitrite antiport periplasm (NO3t7pp)
   Nitrite [cytoplasm] + Nitrate [periplasm] => Nitrite [periplasm] + Nitrate [cytoplasm]
   Genes: narK or narU

102. Zinc Zn2 ABC transporter periplasm (ZN2abcpp), EC 3.6.3.5
   ATP [cytoplasm] + H2O [cytoplasm] + Zinc [cytoplasm] => ADP [cytoplasm] + H [cytoplasm] + Phosphate [cytoplasm] + Zinc [periplasm]
   Genes: zntA

103. zinc transport in via permease no H (ZN2tpp)
   Zinc [periplasm] => Zinc [cytoplasm]
   Genes: zupT

104. zinc Zn2 transport out via proton antiport periplasm (ZN2t3pp)
   H [periplasm] + Zinc [cytoplasm] => H [cytoplasm] + Zinc [periplasm]
   Genes: zitB or fieF

105. zinc Zn2 transport via ABC system periplasm (ZNabcpp), EC 3.6.3.5
   ATP [cytoplasm] + H2O [cytoplasm] + Zinc [periplasm] => ADP [cytoplasm] + H [cytoplasm] + Phosphate [cytoplasm] + Zinc [cytoplasm]
   Genes: znuA and znuB and znuC